A drug

Properties:
Formula: C27H44O3
Exact mass: 416.3290
Mol weight: 416.64

Efficacy:
Antirachitic, Regulator (calcium), Vitamin D receptor agonist

Targets:
NR1I1 (VDR)

Pathways of the targets:
Endocrine and other factor-regulated calcium reabsorption (hsa04961)
Mineral absorption (hsa04978)

Class:
Gastrointestinal agent
DG01607  Vitamin D derivatives

The drug described above: Secalciferol (JAN/USAN/INN)
KEGG drug D00628
Also called: Osteo D (TN)

Classification:
Drug groups > Gastrointestinal agent > DG01607  Vitamin D derivatives
Target-based classification of drugs > Nuclear receptors > Thyroid hormone like receptors > Vitamin D3 like receptor > NR1I1 (VDR)

Comment:
Vitamin D analog
Same as: C07712

Cross-references:
CAS: 55721-11-4
PubChem: 7847694
LigandBox: D00628
NIKKAJI: J458.721I
